3,5-dihydroxybenzoic acid biosynthetic gene cluster (FunBGCs FBGC00498)

Organism: Aspergillus oryzae RIB40
Core enzymes: T3PKS

Genes, in cluster order
- csyA (BAD97390.1; 402 aa, +): type III polyketide synthase CsyA

References: PMID 15845386, PMID 20630753, doi:10.1016/j.bmcl.2010.06.119